Bifunctional protein GAL10 (GAL10, YBR019C, UniProt P04397); also called UDP-glucose 4-epimerase, Galactowaldenase, Aldose 1-epimerase, Galactose mutarotase

Organism: Saccharomyces cerevisiae S288C
EC: 5.1.3.2, 5.1.3.3
General function: Involved in isomerase activity
Specific function: Mutarotase converts alpha-aldose to the beta-anomer. It is active on D-glucose, L-arabinose, D-xylose, D-galactose, maltose and lactose

Pathways:
Amino sugar and nucleotide sugar metabolism (PW002413); Ethanol fermentation (PW002448); Amino sugar and nucleotide sugar metabolism (ec00520); Glycolysis / Gluconeogenesis (ec00010)

Reactions:
Beta-D-Galactose => D-Galactose
UDP-D-galactose <=> Uridine diphosphate glucose
Uridine diphosphate glucose => UDP-D-galactose
Uridine diphosphate glucose <=> UDP-D-galactose

Metabolites:
D-Galactose; Beta-D-Glucose; Uridine diphosphate glucose; Alpha-D-Glucose; UDP-D-glucose; UDP-D-galactose; udp-galactose; Beta-D-Galactose

Gene Ontology:
Function: UDP-glucose 4-epimerase activity; binding; carbohydrate binding; cofactor binding; coenzyme binding; isomerase activity; catalytic activity; racemase and epimerase activity; racemase and epimerase activity, acting on carbohydrates and derivatives
Process: cellular metabolic process; primary metabolic process; carbohydrate metabolic process; small molecule metabolic process; alcohol metabolic process; monosaccharide metabolic process; hexose metabolic process; galactose metabolic process; metabolic process

References:
PMID 7813418, PMID 8091864, PMID 7762304, PMID 6715281, PMID 6092912, PMID 2851900